# (Gal)3 (GlcNAc)4 (Man)3 (Neu5Ac)1
KEGG glycan G04017

[Properties]
  Mass: 2094.9
  Composition: (Gal)3 (GlcNAc)4 (Man)3 (Neu5Ac)1

[Cross-references]
  CCSD
  GlyTouCan: G85652EW
  JCGGDB: JCGG-STR010637
